MNXR173700: nitrous-oxide:menaquinone oxidoreductase

Reaction: 2 nitric oxide (MNXM1107902) + Menaquinol (MNXM736186) = nitrous oxide (MNXM738430) + menaquinone-2 (MNXM89812) + H2O (WATER)
Mass and charge balanced.
Compounds:
- nitric oxide (MNXM1107902; chebi:16480), NO, charge 0, SMILES [N]=O
- Menaquinol (MNXM736186; sabiorkM:8175), C21H26O2, charge 0, SMILES CC(C)=CCC/C(C)=C/CC1=C(O)C2=CC=CC=C2C(O)=C1C
- nitrous oxide (MNXM738430; chebi:17045), N2O, charge 0, SMILES N#[N+][O-]
- menaquinone-2 (MNXM89812; metacycM:CPD-9730), C21H24O2, charge 0, SMILES CC(C)=CCC/C(C)=C/CC1=C(C)C(=O)C2=C(C=CC=C2)C1=O
- H2O (WATER; mnx:WATER), H2O, charge 0, SMILES [H]O[H]
EC numbers: 1.7.5.2 (nitric oxide reductase (menaquinol))

The same reaction in each source database:
- ModelSEED rxn16282 (nitrous-oxide:menaquinone oxidoreductase; R09445): 2 NO + Menaquinol = H2O + Nitrous oxide + mql7
